MNXR166860: reaction in the MetaNetX namespace

Reaction: 2 AH2 (MNXM1105763) + N2 (MNXM51036) + H2O (WATER) = 2 A (MNXM35) + NH4(+) (MNXM729302) + hydroxylamine (MNXM730229)
Not balanced or not checked.
Compounds:
- AH2 (MNXM1105763; chebi:17499), H4*, charge 0, SMILES [H][*]([H])([H])[H]
- N2 (MNXM51036; chebi:17997), N2, charge 0, SMILES N#N
- H2O (WATER; mnx:WATER), H2O, charge 0, SMILES [H]O[H]
- A (MNXM35; chebi:13193), H4*, charge 0, SMILES [H][*]([H])([H])[H]
- NH4(+) (MNXM729302; chebi:28938), H4N, charge 1, SMILES [H][N+]([H])([H])[H]
- hydroxylamine (MNXM730229; chebi:15429), H3NO, charge 0, SMILES [H]ON([H])[H]

The same reaction in each source database:
- Rhea 33311: hydroxylamine + 2 A + NH4(+) = N2 + 2 AH2 + H2O + H(+)
